Reaction: H+ + NADPH + 4-Androsten-3alpha-ol-17-one <-> NADP+ + 4-Androsten-3alpha,17alpha-diol (SABIO-RK)

Mus musculus: 3(or 17)alpha-hydroxysteroid dehydrogenase (EC 1.1.1.209), Akr1c21 (Q91WR5). Source: Characterization of two isoforms of mouse 3(17)alpha-hydroxysteroid dehydrogenases of the aldo-keto reductase family (PMID 15577209).
  - H+ + NADPH + 4-Androsten-3alpha-ol-17-one => 4-Androsten-3alpha,17alpha-diol + NADP+; tissue kidney; rate law Michaelis-Menten; recombinant; pH 7, 25 °C; Km(4-Androsten-3alpha-ol-17-one) 5e-07 M, kcat/Km(4-Androsten-3alpha-ol-17-one) 3.333e+04 M^-1 s^-1, kcat 0.02 s^-1, concentration(NADPH) 0.0001 M
  - NADPH + H+ + 4-Androsten-3alpha-ol-17-one => 4-Androsten-3alpha,17alpha-diol + NADP+; tissue kidney; rate law Michaelis-Menten; recombinant; pH 7, 25 °C; kcat/Km(4-Androsten-3alpha-ol-17-one) 5e+04 M^-1 s^-1, kcat 0.025 s^-1, concentration(NADPH) 0.0001 M, Km(4-Androsten-3alpha-ol-17-one) 6e-07 M